NS 004
Homo sapiens, Comparative Toxicogenomics Database, MeSH C083230

NS 004 results in increased activity of protein:
- CFTR (PMID 14502435)

Interactions in context:
- [Colforsin co-treated with NS 004] results in increased activity of CFTR protein mutant form (PMID 14502435)
